Organism: Homo sapiens

Complexes listed under this subunit:
6-phosphofructokinase complex: PFKM, [this subunit], PFKP [Compleat; PMID 9559541]
6-phosphofructokinase, M3L heterotetramer: PFKM, [this subunit] [ComplexPortal, hu.MAP, hu.MAP2; PMID 14755292, 11949936]
6-phosphofructokinase, L4 homotetramer: [this subunit] x4 [ComplexPortal, PDB; PMID 14755292, 11949936; PDB:8w2h, PDB:7lw1, PDB:8w2g, PDB:8w2i, PDB:8w2j]

Subunit: PFKL